# SPOP
Type: protein
Organism: Homo sapiens
Identifier: O43791
Protein name: Speckle-type POZ protein

Targets:
- SPOP up-regulates the activity of BMI1 by binding. PMID 15897469
- SPOP up-regulates the activity of CUL3 by binding. PMID 34599168
- SPOP up-regulates Cullin 3-RBX1-Skp1 (complex) by binding. PMID 28448495
- SPOP up-regulates the activity of Cullin 3-RBX1-Skp1 (complex) by binding. PMID 15897469
- SPOP up-regulates the activity of MACROH2A1 by binding. PMID 15897469
- SPOP destabilizes DEK by binding. PMID 25278611
- SPOP destabilizes GLYR1 by binding. PMID 25278611
- SPOP down-regulates the activity of INF2 by binding. PMID 28448495
- SPOP destabilizes NCOA3 by binding. PMID 24239470, PMID 25278611
- SPOP destabilizes TRIM24 by binding. PMID 25278611
- SPOP down-regulates the quantity of BRMS1 by ubiquitination. PMID 22085717
- SPOP down-regulates the quantity of CD274 by ubiquitination. PMID 29160310
- SPOP down-regulates the quantity of DAXX by ubiquitination. PMID 16524876
- SPOP destabilizes EGLN2 by ubiquitination. PMID 28089830
- SPOP down-regulates the quantity of GLI2 by ubiquitination. PMID 20463034
- SPOP down-regulates the quantity of GLI3 by ubiquitination. PMID 20463034
- SPOP down-regulates the activity of GMNN by ubiquitination. PMID 34599168
- SPOP down-regulates the quantity of HDAC6 by ubiquitination. PMID 28599312
- SPOP down-regulates the quantity of PDX1 by ubiquitination. PMID 20811152